# PI-4KBETA2, phosphatidylinositol 4-OH kinase beta2 (Arabidopsis thaliana)

Lipid-related gene in the LIPID MAPS Proteome Database (LMP010788). Gene ID 830794. UniProt Q0WPX9.

Synonyms: phosphatidylinositol 4-OH kinase beta2; PHOSPHATIDYLINOSITOL 4-OH KINASE BETA2; PI-4KBETA2; PI4KBETA2; T5E8.150; T5E8_150
Alternate names: phosphatidylinositol 4-OH kinase beta2
EC Number: 2.7.1.67
Catalytic Activity: ATP + 1-phosphatidyl-1D-myo-inositol = ADP + 1-phosphatidyl-1D-myo-inositol 4-phosphate.
Disruption Phenotype: When associated with PI4KB1 disruption: aberrant root hair morphologies, and short and wavy pollen tubes. {ECO:0000269 PubMed:16567499, ECO:0000269 PubMed:19208902}.
Function: Acts on phosphatidylinositol (PtdIns) in the first committed step in the production of the second messenger inositol- 1,4,5-trisphosphate (By similarity). Necessary for proper organization of the trans-Golgi network (TGN) and post-Golgi secretion in root hairs. Together with PI4KB1, required during polarized root hair expansion and pollen tube elongation. Functions redundantly with PI4KB1 upstream of the cold response phosphoinositide-dependent phospholipase C (PI-PLC) pathway. {ECO:0000250, ECO:0000269 PubMed:16567499, ECO:0000269 PubMed:19208902, ECO:0000269 PubMed:21134079, ECO:0000269 PubMed:22318862}.
Similarity: Belongs to the PI3/PI4-kinase family. Type III PI4K subfamily. {ECO:0000305}.
Similarity: Contains 1 PI3K/PI4K domain. {ECO:0000255 PROSITE- ProRule:PRU00269}.
Similarity: Contains 1 PIK helical domain. {ECO:0000255 PROSITE- ProRule:PRU00878}.
Subcellular Location: Cell membrane {ECO:0000250}. Golgi apparatus, trans-Golgi network {ECO:0000250}. Cytoplasmic vesicle membrane {ECO:0000250}; Peripheral membrane protein {ECO:0000250}; Cytoplasmic side {ECO:0000250}.
KEGG pathways: Inositol phosphate metabolism; Metabolic pathways; Phosphatidylinositol signaling system
Reactome pathways: Synthesis of PIPs at the Golgi membrane
GO function: 1-phosphatidylinositol 4-kinase activity (ISS)
GO process: phosphatidylinositol biosynthetic process (IEA); phosphatidylinositol-mediated signaling (IEA); pollen tube growth (IGI); root hair cell tip growth (IGI)
GO component: cytoplasmic vesicle membrane (ISS); Golgi apparatus (IEA); plasma membrane (IEA)
Domains: Armadillo-type fold; Phosphatidylinositol 3-/4-kinase, catalytic domain; Phosphatidylinositol 3/4-kinase, conserved site; Phosphatidylinositol 4-kinase; Phosphatidylinositol Kinase; Phosphoinositide 3-kinase, accessory (PIK) domain; Protein kinase-like domain